decanoic acid
Mus musculus, Comparative Toxicogenomics Database, MeSH C031071

Effects on cell and tissue processes:
- [[morin results in decreased T-helper 17 cell lineage commitment] which affects fatty acid metabolic process] which results in decreased abundance of decanoic acid, in T-Lymphocytes, Cells, Cultured (PMID 36121554)
- [morin results in decreased T-helper 17 cell lineage commitment] which results in decreased abundance of decanoic acid, in T-Lymphocytes, Cells, Cultured (PMID 36121554)
